Glycan: (Gal)3 (GlcNAc)5 (LFuc)1 (Man)3 (Neu5Ac)2
KEGG glycan G01716

Properties:
- Mass: 2735.5
- Composition: (Gal)3 (GlcNAc)5 (LFuc)1 (Man)3 (Neu5Ac)2

Cross-references:
- CCSD
- GlyTouCan: G47961DI
- JCGGDB: JCGG-STR008925

References:
- Spellman MW et al. Carbohydrate structures of human tissue plasminogen activator expressed in Chinese hamster ovary cells. J Biol Chem 264:14100-11 (1989) PMID:2503511
